Source: MetaCyc pathway diagram

Processes:
1. 8 H+ + 3 O2 + ferroheme b + 6 a reduced ferredoxin [iron-sulfur] cluster => Fe2+ + 6 an oxidized ferredoxin [iron-sulfur] cluster + CO + (Z,Z)-biliverdin-IX α + 3 H2O
   catalysed by: heme oxygenase 1; At2g26670 [chloroplast]; all1897; heme oxygenase [chloroplast]; gll0410; SYNW0171; HmuO; heme oxygenase; HemO; BphO
2. 2 H+ + 2 a reduced ferredoxin [iron-sulfur] cluster + (Z,Z)-biliverdin-IX α => (3Z)-phytochromobilin + 2 an oxidized ferredoxin [iron-sulfur] cluster
   catalysed by: phytochromobilin:ferredoxin oxidoreductase
3. (3Z)-phytochromobilin => (3E)-phytochromobilin

This is the pathway phytochromobilin biosynthesis

Identifier: PWY-7170
